Glycerophospholipid metabolism in an organism that the file does not name
Subsystem of Published model iCB925, a genome-scale metabolic model of an organism that the file does not name. It holds 3 reactions and 3 genes.
The model file names no subsystems; reactions are grouped by the subsystem or pathway that their identifiers have in BiGG, VMH, KEGG or MetaCyc, so a group may be only a fragment of its pathway.

1. Glycerol-3-phosphate dehydrogenase (NAD), EC 1.1.1.8, 1.1.1.94
   dhap + h + nadh => glyc3p + nad  (cytoplasm)
   Genes: Cbei_1135 or Cbei_2503

2. Glycerophosphodiester phosphodiesterase (Glycerophosphocholine), EC 3.1.4.2, 3.1.4.46
   g3pc + h2o => chol + glyc3p + h  (cytoplasm)
   Genes: Cbei_4720

3. Glycerophosphodiester phosphodiesterase (Glycerophosphoethanolamine), EC 3.1.4.2, 3.1.4.46
   g3pe + h2o => etha + glyc3p + h  (cytoplasm)
   Genes: Cbei_4720